EC 1.1.1.227: (-)-borneol dehydrogenase (BRENDA)
Synonyms: BDH, BDH1, borneol dehydrogenase, EC 1.1.1.182, LiBDH, LiSDR-2, TCK1_3449, THL1_4180
BRENDA pathways: camphor biosynthesis
MetaCyc pathways: (-)-camphor biosynthesis

Protein:
- Pseudomonas putida, Pseudomonas putida ATCC 17453, Pseudomonas monteilii, Pseudomonas monteilii TCU-CK1 [Hofer 2021, Khine 2020a]
- gene LiBDH; Lavandula x intermedia [Sarker 2012]
- isolated from soil samples collected in Hualien County, Taiwan; Pseudomonas sp. [Tsang 2016]
- tansy; Tanacetum vulgare [Dehal 1987]
- A0A1B3EB36 (isoform BDH1, cf. EC 1.1.1.198); Pseudomonas sp. TCU-HL1 [Khine 2020b]

Natural substrates and products:
- (+)-borneol is the preferred substrate, reaction of EC 1.1.1.198; Pseudomonas monteilii [Khine 2020a]
- GC-MS analysis of borneol degradation metabolites; Pseudomonas sp. [Tsang 2016]
- (-)-borneol + NAD+ -> (-)-camphor + NADH + H+; Pseudomonas sp., Pseudomonas monteilii [Tsang 2016, Khine 2020a]
- (-)-borneol + NAD+ -> (-)-camphor + NADH + H+ (biosynthesis of camphor from borneol); Tanacetum vulgare [Dehal 1987]
- (-)-borneol + NAD+ => (-)-camphor + NADH + H+; Lavandula x intermedia [Sarker 2012]

Substrates and products:
- (+)-borneol is the preferred substrate, reaction of EC 1.1.1.198; Pseudomonas sp. TCU-HL1 [Khine 2020b]
- additional substrates are (+)-borneol, (+)-camphor and (+)-isoborneol, reaction of EC 1.1.1.198. No substrates: isopropanol, cyclopentanol, cyclohexanol, 1,2-butandiol, 2-butanol, L-carveol, and DL-menthol; Pseudomonas putida, Pseudomonas putida ATCC 17453 [Hofer 2021]
- no activity with other monoterpenes, e.g. alpha terpineol, 1,8-cineole, citronellol, linalool, lavandulol, nerol, geraniol, and perillyl alcohol, and sesquiterpene farnesol, or with menthol, overview; Lavandula x intermedia [Sarker 2012]
- the enzyme is also active with (+)-borneol, reaction of EC 1.1.1.198; Pseudomonas sp. [Tsang 2016]
- (-)-borneol + NAD+ -> (-)-camphor + NADH + H+; Tanacetum vulgare, Pseudomonas sp. TCU-HL1 [Dehal 1987, Khine 2020b]
- (-)-borneol + NAD+ -> (-)-camphor + NADH + H+ (stereospecific reaction); Pseudomonas sp. [Tsang 2016]
- (-)-borneol + NAD+ <=> (-)-camphor + NADH + H+; Pseudomonas putida [Hofer 2021]
- (-)-camphor + NADH + H+ <=> (-)-borneol + NAD+; Pseudomonas putida [Hofer 2021]

Cofactors:
- no activity with NADP+; Lavandula x intermedia [Sarker 2012]
- NAD+ (preferred cofactor); Lavandula x intermedia [Sarker 2012]
- NAD+ (strong preference for NAD+ over NADP+ is observed. When cofactor NAD+ is replaced by NADP+, the catalytic rate of refolded BDH is reduced to below 5% compared to NAD+); Pseudomonas sp. [Tsang 2016]
- NADP+ (strong preference for NAD+ over NADP+ is observed. When cofactor NAD+ is replaced by NADP+, the catalytic rate of refolded BDH is reduced to below 5% compared to NAD+); Pseudomonas sp. [Tsang 2016]

Inhibitors (-):
- (-)-Camphor; Pseudomonas monteilii, Pseudomonas sp. TCU-HL1 [Khine 2020a, Khine 2020b]

Ki:
- 0.08 mM for (-)-Camphor (soluble recombinant protein, pH 7, 25°C); Pseudomonas sp. TCU-HL1 [Khine 2020b]
- 0.52 mM for (-)-Camphor (refolded recombinant protein, pH 7, 25°C); Pseudomonas sp. TCU-HL1 [Khine 2020b]
- 1.03 mM for (-)-Camphor (pH 7, 25°C); Pseudomonas monteilii [Khine 2020a]
- 1.07 mM for (-)-Camphor (pH 11, 25°C); Pseudomonas monteilii [Khine 2020a]

KM:
- Michaelis-Menten kinetics, overview; Lavandula x intermedia [Sarker 2012]
- 0.053 mM for (-)-borneol (pH 8.0, 30°C, recombinant enzyme); Lavandula x intermedia [Sarker 2012]
- 0.06 mM for NAD+ (wild-type, pH 7.5, 30°C); Pseudomonas putida [Hofer 2021]
- 0.11 mM for (-)-borneol (wild-type, pH 7.5, 30°C); Pseudomonas putida [Hofer 2021]
- 0.16 mM for (-)-borneol (recombinant enzyme, pH 8.5, 22°C); Pseudomonas sp. [Tsang 2016]
- 0.21 mM for (-)-borneol (soluble recombinant protein, pH 7, 25°C); Pseudomonas sp. TCU-HL1 [Khine 2020b]
- 0.34 mM for (-)-borneol (mutant Y188A, pH 7.5, 30°C); Pseudomonas putida [Hofer 2021]
- 0.64 mM for (-)-borneol (pH 7, 25°C); Pseudomonas monteilii [Khine 2020a]
- 0.73 mM for (-)-borneol (mutant Y188T, pH 7.5, 30°C); Pseudomonas putida [Hofer 2021]
- 0.85 mM for (-)-borneol (pH 11, 25°C); Pseudomonas monteilii [Khine 2020a]
- 1.5 mM for (-)-borneol (refolded recombinant protein, pH 7, 25°C); Pseudomonas sp. TCU-HL1 [Khine 2020b]

kcat:
- 0.0004 s-1 for (-)-borneol (pH 8.0, 30°C, recombinant enzyme); Lavandula x intermedia [Sarker 2012]
- 0.07 s-1 for (-)-borneol (mutant Y188A, pH 7.5, 30°C); Pseudomonas putida [Hofer 2021]
- 0.13 s-1 for (-)-borneol (mutant Y188T, pH 7.5, 30°C); Pseudomonas putida [Hofer 2021]
- 0.38 s-1 for (-)-borneol (refolded recombinant protein, pH 7, 25°C); Pseudomonas sp. TCU-HL1 [Khine 2020b]
- 0.53 s-1 for (-)-borneol (recombinant enzyme, pH 8.5, 22°C); Pseudomonas sp. [Tsang 2016]
- 0.97 s-1 for (-)-borneol (wild-type, pH 7.5, 30°C); Pseudomonas putida [Hofer 2021]
- 11.3 s-1 for (-)-borneol (pH 7, 25°C); Pseudomonas monteilii [Khine 2020a]
- 12.4 s-1 for (-)-borneol (soluble recombinant protein, pH 7, 25°C); Pseudomonas sp. TCU-HL1 [Khine 2020b]
- 29.4 s-1 for (-)-borneol (pH 11, 25°C); Pseudomonas monteilii [Khine 2020a]

kcat/KM:
- 0.0075 mM-1 s-1 for (-)-borneol (pH 8.0, 30°C, recombinant enzyme); Lavandula x intermedia [Sarker 2012]

Function:
- molecular modeling and docking of the three-dimensional structure of Pseudomonas sp. TCU-HL1 BDH; Pseudomonas sp. [Tsang 2016]
- evolution (the enzyme is a member of the SDR superfamily of enzymes); Lavandula x intermedia [Sarker 2012]
- metabolism (borneol is converted into camphor by BDH in borneol-degrading strain, Pseudomonas sp. strain TCU-HL1 and is further decomposed through a camphor degradation pathway); Pseudomonas sp. [Tsang 2016]
- physiological function (neither wild-tpe nor a gene deletion mutant is able to grow on (-)-borneol or (-)-camphor as sole carbon source. Both strains grow similarly on (+)-borneol or (+)-camphor); Pseudomonas monteilii [Khine 2020a]

Localisation:
- chloroplast; Tanacetum vulgare [Dehal 1987]
- soluble; Tanacetum vulgare [Dehal 1987]

Source tissue:
- strain TCU-HL1 is able to use borneol as the sole carbon source; Pseudomonas sp. [Tsang 2016]
- the gene exppression is regulated in a tissue-specific manner; Lavandula x intermedia [Sarker 2012]
- flower (specifically in glandular trichomes of mature flowers); Lavandula x intermedia [Sarker 2012]
- leaf epidermis (oil glands); Tanacetum vulgare [Dehal 1987]
- trichome; Lavandula x intermedia [Sarker 2012]

Variants:
- Y188A (mutant catalyzes stereoselective reduction of racemic camphor with 23% conversion and 99% enantiomeric excess); Pseudomonas putida [Hofer 2021]
- Y188T (mutant catalyzes stereoselective reduction of racemic camphor with 22% conversion and 99% enantiomeric excess); Pseudomonas putida [Hofer 2021]

Subunits:
- molecular modeling and docking of the three-dimensional structure of Pseudomonas sp. TCU-HL1 BDH; Pseudomonas sp. [Tsang 2016]
- x * 27500, about, sequence calculation; Lavandula x intermedia [Sarker 2012]
- x * 27500, calculated from sequence, x * 31000, SDS-PAGE; Pseudomonas putida [Hofer 2021]
- x * 30000, SDS-PAGE, x * 27400, calculated from sequence; Pseudomonas monteilii [Khine 2020a]
- x * 30000-40000, recombinant enzyme, SDS-PAGE; Pseudomonas sp. [Tsang 2016]

Molecular weight:
- 27500 Da (x * 27500, about, sequence calculation); Lavandula x intermedia [Sarker 2012]
- 70000 Da (gel filtration); Tanacetum vulgare [Dehal 1987]

pH optimum:
- 12.5; Pseudomonas monteilii [Khine 2020a]
- 4.5 (reduction of camphor); Pseudomonas putida [Hofer 2021]
- 7.5 (oxidation of borneol); Pseudomonas putida [Hofer 2021]
- 8; Lavandula x intermedia [Sarker 2012]
- 8.5; Pseudomonas sp. [Tsang 2016]

Temperature optimum:
- 22 °C (assay at room temperature); Pseudomonas sp. [Tsang 2016]
- 30 °C; Pseudomonas putida [Hofer 2021]
- 32 °C; Lavandula x intermedia [Sarker 2012]

pI:
- 4.8 (calculated fromn sequence); Pseudomonas monteilii [Khine 2020a]
- 5.4 (calculated from sequence); Pseudomonas putida [Hofer 2021]

Stability:
- stable to lyophilization; Tanacetum vulgare [Dehal 1987]

Storage:
- -40°C, lyophilized, under argon, stable for several months without deterioration; Tanacetum vulgare [Dehal 1987]

Cloning:
- expression in Escherichia coli; Pseudomonas sp. TCU-HL1 [Khine 2020b]
- gene bdh, DNA and amino acid sequence determination and analysis, recombinant expression in Escherichia coli in inclusion bodies; Pseudomonas sp. [Tsang 2016]
- gene LiBDH, DNA and amino acid sequence determination and analysis, phylogenetic tree, gene expression is regulated in a tissue-specific manner, expression of the His-tagged enzyme in Escherichia coli strain Rosetta (DE3)pLysS; Lavandula x intermedia [Sarker 2012]

Purification:
- native enzyme from strain TCU-HL1 by hydrophobic interaction and anion exchange chromatography, recombinant refolded enzyme from Escherichia coli; Pseudomonas sp. [Tsang 2016]
- partial; Tanacetum vulgare [Dehal 1987]
- partial, using Phenyl-Sepharose hydrophobic interaction, Q-Sepharose Fast Flow and Mono-Q anion-exchange columns; Pseudomonas monteilii [Khine 2020a]
- production of enzyme in the form of inclusion body in Escherichia coli. The refolded BDH1 tends to precipitate. Insoluble recombinant BDH1 is converted into a soluble form by adding glycerol in LB medium; Pseudomonas sp. TCU-HL1 [Khine 2020b]
- recombinant His-tagged enzyme from Escherichia coli strain Rosetta (DE3)pLysSby nickel affinity chromatography; Lavandula x intermedia [Sarker 2012]

Renaturation:
- recombinant enzyme from Escherichia coli inclusion bodies, solubilized in 25 ml of 0.1 M potassium phosphate buffer, pH 7.0, containing 6 M urea, 10 mM DTT, and 1 mM EDTA, for 2 h at room temperature stirred. Refolding by dissolution in 8 M urea and dialysis against 10 mM potassium phosphate buffer in the presence of 10% glycerol results in an inactive enzyme; Pseudomonas sp. [Tsang 2016]

Application:
- biotechnology (the gene encoding the borneol dhdrogenase is a target for metabolic engineering for improvement of essential oil production); Lavandula x intermedia [Sarker 2012]
- synthesis (production of enzyme in the form of inclusion body in Escherichia coli. The refolded BDH1 tends to precipitate. Insoluble recombinant BDH1 is converted into a soluble form by adding glycerol in LB medium); Pseudomonas sp. TCU-HL1 [Khine 2020b]

Names used:
- BDH; Pseudomonas sp. [Tsang 2016]
- BDH (cf. EC 1.1.1.198); Pseudomonas putida [Hofer 2021]
- BDH (cf. EC1.1.1.198); Pseudomonas monteilii [Khine 2020a]
- BDH1 (cf. EC 1.1.1.198); Pseudomonas sp. TCU-HL1 [Khine 2020b]
- borneol dehydrogenase; Lavandula x intermedia, Pseudomonas sp. [Sarker 2012, Tsang 2016]
- LiBDH; Lavandula x intermedia [Sarker 2012]
- LiSDR-2; Lavandula x intermedia [Sarker 2012]
- TCK1_3449; Pseudomonas monteilii [Khine 2020a]
- THL1_4180; Pseudomonas sp. TCU-HL1 [Khine 2020b]

References:
[Dehal 1987] Dehal, S.S.; Croteau, R. Metabolism of monoterpenes: Specificity of the dehydrogenases responsible for the biosynthesis of camphor, 3-thujone, and 3-isothujone (1987), Arch. Biochem. Biophys., 258, 287-291.
[Sarker 2012] Sarker, L.S.; Galata, M.; Demissie, Z.A.; Mahmoud, S.S. Molecular cloning and functional characterization of borneol dehydrogenase from the glandular trichomes of Lavandula x intermedia (2012), Arch. Biochem. Biophys., 528, 163-170.
[Tsang 2016] Tsang, H.L.; Huang, J.L.; Lin, Y.H.; Huang, K.F.; Lu, P.L.; Lin, G.H.; Khine, A.A.; Hu, A.; Chen, H.P. Borneol dehydrogenase from Pseudomonas sp. strain TCU-HL1 catalyzes the oxidation of (+)-borneol and its isomers to camphor (2016), Appl. Environ. Microbiol., 82, 6378-6385.
[Hofer 2021] Hofer, M.; Diener, J.; Begander, B.; Kourist, R.; Sieber, V. Engineering of a borneol dehydrogenase from P. putida for the enzymatic resolution of camphor (2021), Appl. Microbiol. Biotechnol., 105, 3159-3167 .
[Khine 2020a] Khine, A.; Yang, M.; Hu, A.; Lin, G.; Toh, Y.; Chen, H. Production of optically pure (-)-borneol by Pseudomonas monteilii TCU-CK1 and characterization of borneol dehydrogenase involved (2020), Enzyme Microb. Technol., 139, 109586 .
[Khine 2020b] Khine, A.A.; Lu, P.C.; Ko, T.P.; Huang, K.F.; Chen, H.P. Cloning, expression, identification and characterization of borneol dehydrogenase isozymes in Pseudomonas sp. TCU-HL1 (2020), Protein Expr. Purif., 175, 105715 .